A compound

[Properties]
* Formula: C9H11Cl2FN2O2S2
* Exact mass: 331.9623
* Mol weight: 333.2302

[Classification]
* Pesticides > Pesticides > Fungicides > Amide fungicides

The compound described above: Dichlofluanid
KEGG compound C18820

[Cross-references]
* CAS: 1085-98-9
* PubChem: 124489494
* ChEBI: 74875
